# AGTR2
Organism: Homo sapiens
Identifier: P50052
Protein name: Type-2 angiotensin II receptor

Regulation collected from pathway and interaction resources:
1. AGT (Angiotensinogen) activates AGTR2 [CellChatDB, CellPhoneDB, CellTalkDB, Cui2007, Fantom5, Guide2Pharma, HINT, HPMR, HPRD, ICELLNET, KEGG, Ramilowski2015, Wang, connectomeDB2020, iTALK, scConnect; PMID 20606419, 17138938, 21542804, 2775266, 7850406, 8242249, 29967536, 31899086, 8185599, 15930094, 9797979, 21464395, 8315512]
2. GNAI2 (Guanine nucleotide-binding protein G(i) subunit alpha-2) acts on AGTR2 [CellTalkDB, Cellinker, Fantom5, HPRD, Ramilowski2015, connectomeDB2020, iTALK; PMID 11055978, 8663053, 111]
3. GNAI3 (Guanine nucleotide-binding protein G(i) subunit alpha-3) acts on AGTR2 [Cellinker, HINT, HPRD; PMID 8663053, 11055978]
4. ACE (Angiotensin-converting enzyme) acts on AGTR2 [CellTalkDB, Fantom5, HPRD, Ramilowski2015, iTALK; PMID 11459796]
5. ERBB3 (Receptor tyrosine-protein kinase erbB-3) acts on AGTR2 [HPRD, PhosphoPoint; PMID 10710290]
6. TIMP3 (Metalloproteinase inhibitor 3) acts on AGTR2 [CellTalkDB, Cellinker, Fantom5, ICELLNET, Lit-BM-17, Ramilowski2015, STRING, connectomeDB2020, iTALK; PMID 18344519]
7. Signalling regulators without a cited paper, each acts on AGTR2: ERBB2 [PhosphoPoint]
8. E2F4 (Transcription factor E2F4) regulates transcription of AGTR2 [HTRIdb; PMID 17531812]
9. Binding partners, no direction known: GNA11 [Cui2007, Wang]; GNB1 [Cui2007, Wang]; GNGT1 [Cui2007, Wang]; MTUS1 [HPRD, Lit-BM-17; PMID 15123706]; PRB3 [Cui2007, Wang]

Intercellular roles and location: adhesion, cell adhesion, cell surface, cell surface ligand, extracellular, intracellular, plasma membrane, plasma membrane transmembrane, receptor, transmembrane